# LOH2, LAG1 longevity assurance-like 2 (Arabidopsis thaliana)

Lipid-related gene in the LIPID MAPS Proteome Database (LMP010524). Gene ID 821460. UniProt Q9LJK3.

Synonyms: LAG1 HOMOLOG 2; LAG1 homologue 2; LOH2; LONGEVITY ASSURANCE GENE1 HOMOLOG 2
Alternate names: LAG1 longevity assurance-like 2
Summary: LAG1 homolog . Loss of function mutant is sensitive to AAL-toxin. LOH2 is presumed to function in sphingolipid metabolism.
Function: Mediates resistance to sphinganine-analog mycotoxins (SAMs) by restoring the sphingolipid biosynthesis. Could salvage the transport of GPI-anchored proteins from the endoplasmic reticulum to the Golgi apparatus in ceramides-depleted cells after SAM exposure (By similarity). {ECO:0000250}.
Similarity: Contains 1 TLC (TRAM/LAG1/CLN8) domain. {ECO:0000255 PROSITE-ProRule:PRU00205}.
Subcellular Location: Endoplasmic reticulum membrane {ECO:0000250}; Multi-pass membrane protein {ECO:0000250}.
Reactome pathways: Metabolism; Metabolism of lipids and lipoproteins; Sphingolipid de novo biosynthesis; Sphingolipid metabolism
GO function: sphingosine N-acyltransferase activity (IMP)
GO process: long-chain fatty acid biosynthetic process (IMP); response to molecule of fungal origin (IMP)
GO component: endoplasmic reticulum (IDA); Golgi apparatus (IDA); integral component of membrane (IEA); plasma membrane (IDA)
Domains: Longevity assurance, LAG1/LAC1; TRAM/LAG1/CLN8 homology domain